Enzyme: diiodophenylpyruvate reductase
EC 1.1.1.96
Class: Oxidoreductases > Acting on the CH-OH group of donors > With NAD+ or NADP+ as acceptor
Systematic name: 3-(3,5-diiodo-4-hydroxyphenyl)lactate:NAD+ oxidoreductase
Also called: aromatic alpha-keto acid; KAR; 2-oxo acid reductase

[Reaction]
* 3-(3,5-diiodo-4-hydroxyphenyl)lactate + NAD+ = 3-(3,5-diiodo-4-hydroxyphenyl)pyruvate + NADH + H+

[Reactions in KEGG]
* 3-(3,5-Diiodo-4-hydroxyphenyl)lactate + NAD+ <=> 3,5-Diiodo-4-hydroxyphenylpyruvate + NADH + H+ (R03431)

[Substrates]
* 3-(3,5-diiodo-4-hydroxyphenyl)lactate; NAD+

[Products]
* 3-(3,5-diiodo-4-hydroxyphenyl)pyruvate; NADH; H+

[Comment]
* Substrates contain an aromatic ring with a pyruvate side chain. The most active substrates are halogenated derivatives. Compounds with hydroxy or amino groups in the 3 or 5 position are inactive.

[History]
* EC 1.1.1.96 created 1972

[References]
* Zannoni VG and Weber WW. Isolation and properties of aromatic alpha-keto acid reductase. J Biol Chem 241:1340-4 (1966) PMID:5935348
